WAC: pathway-derived functional interactions
Reactome functional interaction network. Organism: Homo sapiens.

WAC is functionally linked, without direction, to [same complex, shared input] CDC73, CTR9, H2BC1, H2BC11, H2BC12, H2BC13, H2BC14, H2BC15, H2BC17, H2BC3, H2BC4, H2BC5, H2BC9, LEO1, PAF1, RNF20, RNF40, RPS27A, RTF1, SKIC8, UBA52, UBB, UBC, UBE2A, UBE2B.